Relations of Homo sapiens GAA in Comparative Toxicogenomics Database, through Pathway Commons
Pathway Commons computed the links between genes from records about chemicals. Many just mean that two genes share a chemical or a treatment in the cited papers.

GAA controls consumption of 4-methylumbelliferyl beta-D-glucoside [PMID 21963784].
GAA has its expression controlled by FGF2 [PMID 37664457].
GAA is affected by (-)-epigallocatechin 3-gallate [PMID 22079256]; 17beta-estradiol [PMID 16705744]; 4,4'-sulfonyldiphenol [PMID 34186270]; Yessotoxin [PMID 30679557]; acrolein [PMID 32699268, 32845096]; acrylamide [PMID 32763439]; aflatoxin B1 [PMID 30157460]; alpha-pinene [PMID 32699268]; aristolochic acid A [PMID 33212167]; azoxystrobin [PMID 33512557]; beauvericin [PMID 32407736]; benzo[a]pyrene [PMID 32717239]; bisphenol A [PMID 31601247, 34186270, 37567409, 37664457]; cadmium atom [PMID 24376830]; cisplatin [PMID 27392435]; coumarin [PMID 35688186]; deguelin [PMID 33512557]; enniatin [PMID 32407736]; fulvestrant [PMID 31601247]; genistein [PMID 16705744]; hydrogen peroxide [PMID 20044591]; ivermectin [PMID 32959892]; menadione [PMID 20044591]; ozone [PMID 32699268, 32845096]; paracetamol [PMID 17093179].
GAA is affected by picoxystrobin [PMID 33512557]; potassium chromate [PMID 22079256]; pyrimidifen [PMID 33512557]; quercetin [PMID 21632981]; rotenone [PMID 33512557]; silicon dioxide [PMID 25895662]; sunitinib [PMID 31533062]; torkinib [PMID 30679557]; valproic acid [PMID 29154799]; volatile organic compound [PMID 32699268].